Riboflavin biosynthesis in Schizosaccharomyces pombe (strain 972 / ATCC 24843) (Fission yeast)

Class: Cofactor biosynthesis

Member: 2,5-diamino-6-ribosylamino-4(3H)-pyrimidinone 5'-phosphate reductase, gene SPBC21C3.10c, UniProt Q9P7L3, EC 1.1.1.302
  2,5-diamino-6-(1-D-ribitylamino)pyrimidin-4(3H)-one 5'-phosphate + NADP(+) = 2,5-diamino-6-(1-D-ribosylamino)pyrimidin-4(3H)-one 5'-phosphate + NADPH + H(+) [RHEA:27278]
  2,5-diamino-6-(1-D-ribitylamino)pyrimidin-4(3H)-one 5'-phosphate + NAD(+) = 2,5-diamino-6-(1-D-ribosylamino)pyrimidin-4(3H)-one 5'-phosphate + NADH + H(+) [RHEA:27274]
  Function: Catalyzes an early step in riboflavin biosynthesis, the NADPH-dependent reduction of the ribose side chain of 2,5-diamino-6-ribosylamino-4(3H)-pyrimidinone 5'-phosphate, yielding 2,5-diamino-6-ribitylamino-4(3H)-pyrimidinone 5'-phosphate.

Sub-pathway: 2-hydroxy-3-oxobutyl phosphate from D-ribulose 5-phosphate
Step 1 of 1: 3,4-dihydroxy-2-butanone 4-phosphate synthase, gene SPBC23E6.06c, UniProt O60181, EC 4.1.99.12
  D-ribulose 5-phosphate = (2S)-2-hydroxy-3-oxobutyl phosphate + formate + H(+) [RHEA:18457]
  Cofactors: Mg(2+), Mn(2+)

Sub-pathway: 5-amino-6-(D-ribitylamino)uracil from GTP
Member: Probable GTP cyclohydrolase-2, gene rib1, UniProt Q9P7M9, EC 3.5.4.25
  GTP + 4 H2O = 2,5-diamino-6-hydroxy-4-(5-phosphoribosylamino)-pyrimidine + formate + 2 phosphate + 3 H(+) [RHEA:23704]
  Location: Cytoplasm. Nucleus
Step 2 of 4: Bifunctional protein rib2, gene rib2, UniProt P87241, EC 2.1.1.-, 3.5.4.26
  L-lysyl-[protein] + S-adenosyl-L-methionine => N(6)-methyl-L-lysyl-[protein] + S-adenosyl-L-homocysteine + H(+) [RHEA:51736]
  2,5-diamino-6-hydroxy-4-(5-phosphoribosylamino)-pyrimidine + H2O + H(+) = 5-amino-6-(5-phospho-D-ribosylamino)uracil + NH4(+) [RHEA:21868]
  Cofactors: Zn(2+)
  Location: Cytoplasm, cytosol. Nucleus
  Evidence for the pathway: by similarity

Sub-pathway: riboflavin from 2-hydroxy-3-oxobutyl phosphate and 5-amino-6-(D-ribitylamino)uracil
Step 1 of 2: 6,7-dimethyl-8-ribityllumazine synthase, gene rib4, UniProt Q9UUB1, EC 2.5.1.78
  (2S)-2-hydroxy-3-oxobutyl phosphate + 5-amino-6-(D-ribitylamino)uracil = 6,7-dimethyl-8-(1-D-ribityl)lumazine + phosphate + 2 H2O + H(+) [RHEA:26152] PMID:11856310
  Regulation: Competitively inhibited by riboflavin (Ki of 17 uM).
  Function: Catalyzes the formation of 6,7-dimethyl-8-ribityllumazine by condensation of 5-amino-6-(D-ribitylamino)uracil with 3,4-dihydroxy-2-butanone 4-phosphate. This is the penultimate step in the biosynthesis of riboflavin. Also binds riboflavin with an unexpected high affinity.
  Evidence for the pathway: experimental (PMID:11856310)
Step 2 of 2: Riboflavin synthase, gene rib5, UniProt Q9Y7P0, EC 2.5.1.9
  2 6,7-dimethyl-8-(1-D-ribityl)lumazine + H(+) => 5-amino-6-(D-ribitylamino)uracil + riboflavin [RHEA:20772] PMID:14690539
  Function: Catalyzes the dismutation of two molecules of 6,7-dimethyl-8-ribityllumazine, resulting in the formation of riboflavin and 5-amino-6-(D-ribitylamino)uracil.
  Evidence for the pathway: curator inference (PMID:14690539)
